Pathway: D-glucarate degradation
Organism: Bordetella petrii (strain ATCC BAA-461 / DSM 12804 / CCUG 43448 / CIP 107267 / Se-1111R)

Class: Carbohydrate acid metabolism

Sub-pathway: 2,5-dioxopentanoate from D-glucarate
Step 2 of 2: Probable 5-dehydro-4-deoxyglucarate dehydratase, gene Bpet3876, UniProt A9I3W2, EC 4.2.1.41
  5-dehydro-4-deoxy-D-glucarate + H(+) = 2,5-dioxopentanoate + CO2 + H2O [RHEA:24608]
  Evidence for the pathway: by sequence model
